EC 3.1.4.12: sphingomyelin phosphodiesterase (BRENDA) (part 4 of 12)
Localisation in Homo sapiens: extracellular (in presence of NH4Cl) [Weitz 1983]; lysosome [Sakuragawa 1982, Yamanaka 1981, Callahan 1981, Yamaguchi 1977, Lansmann 2003, Qiu 2003, Lansmann 2000, Koelzer 2004a, Smith 2008a, Arenz 2010, Miller 2012, Xiong 2016]; extracellular (extraction maximized with cutsum) [Pentchev 1977]; cytosol [Okazaki 1994]; membrane [Chatterjee 1999, Hofmann 2000]; microsome [Miura 2004]; smooth endoplasmic reticulum [Tomiuk 2000]; nSMase2 is distributed thoughout the cells in subconfluent, proliferating cultures [Marchesini 2004]; plasma membrane (nSMase2 is nearly exclusively located at the plasma membrane in confluent, contact-inhibited cells) [Marchesini 2004]; plasma membrane [Wu 2005, Clarke 2006b, Ion 2006, Duan 2007b]; endoplasmic reticulum [Krut 2006, Corcoran 2008]; Golgi apparatus [Krut 2006, Clarke 2008]; extracellular [Takahashi 2005]; intracellular (the ratio of secreted to intracellular activity is about 8fold greater in I-cells (skin fibroblasts from I-cell disease patients, in which one of the enzymes responsible for mannose phosphorylation, GlcNAc-phosphotransferase, is deficient) than in normal cells) [Takahashi 2005]; lysosome (can rapidly move from lysosomes to cell surface upon stimulation by cytokines and other factors) [Takahashi 2005]; membrane (nSMase1 contains two putative transmembrane domains at the C-terminus) [Clarke 2006a]; C-terminal region of nSMase2 harbors several motifs that may play a role in its localization [Clarke 2006a]; plasma membrane (nSMase1 contains two putative transmembrane domains at the C-terminus) [Clarke 2006a]; extracellular (ASM is a secretory protein) [Lee 2007]; lysosome (ASM is a secretory protein) [Lee 2007]; membrane (nSMase2 is predominantly membrane-bound) [Clarke 2006b]; extracellular (secretory sphingomyelinase S-SMase is secreted by endothelial cells upon stimulation with lipopolysaccharides and pro-inflammatory cytokines such as TNF-alpha) [Doehner 2007]; membrane (catalytic region of nSMase2 localizes to the cytosolic side of the plasma membrane, proposed membrane topology model, overview) [Tani 2007]; lysosomal membrane (translocation of ASMase from endolysosomes to the plasma membrane after sustained phorbol 12-myristate 13-acetate treatment) [Zeidan 2007]; plasma membrane (translocation of ASMase from endolysosomes to the plasma membrane after sustained phorbol 12-myristate 13-acetate treatment) [Zeidan 2007]; plasma membrane (nSMase2 translocates acutely to the plasma membrane of A549 epithelial cells in response to tumor necrosis factor alpha, regulated by p38-alpha MAPK) [Clarke 2007]
Localisation in Homo sapiens: lysosomal membrane (inner lysosomal membrane, detachment caused by weak bases inhibits the enzyme) [Kornhuber 2008]; membrane (phosphorylation of a specific serine residue on ASM (S508) by protein kinase C-delta is required for its translocation to the cell surface) [Smith 2008a]; plasma membrane (phorbol 12-myristate 13-acetate induces nSMase2 translocation to the plasma membrane in a time- and dose-dependent manner, rottlerin inhibits nSMase2 translocation in response to tumor necrosis factor and phorbol 12-myristate 13-acetate) [Clarke 2008]; the processed mature enzyme one portion of this enzyme is transported to the lysosomes and a second portion is secreted to extracytosolic side of the plasma membrane [Arenz 2010]; plasma membrane (extracytosolic side) [Arenz 2010]; extracellular (secreted aSMase, S-SMase) [Jenkins 2011]; lysosome (lysosomal aSMase, L-SMase) [Jenkins 2011]; lysosome (lysosomal phosphodiesterase acid SMase) [Perrotta 2010]; plasma membrane (membrane-bound neutral SMase) [Perrotta 2010]; extracellular (the enzyme is secreted) [Traini 2014, Muehle 2013]; endosome [Miller 2012]; plasma membrane (membrane damage or the interaction with some bacterial and viral pathogens can trigger the enzyme's recruitment to the plasma membrane) [Miller 2012]
Source tissue in Homo sapiens: brain [Spence 1989, Yamanaka 1981, Yamaguchi 1977, Tomiuk 2000, Hofmann 2000, Kornhuber 2008]; liver [Spence 1989, Callahan 1981, Tomiuk 2000, Hofmann 2000, Clarke 2006b, Duan 2007b]; serum (from cord blood of infants of 30-40 weeks, of adults from normal healthy volunteers of either sex, from patients with Padgetis disease) [Spence 1989]; placenta [Zou 1989, Rousson 1987, Sakuragawa 1982, Jones 1981, Callahan 1981, Callahan 1978, Pentchev 1977, Lansmann 1996, Lansmann 2003, Lansmann 2000, Mari 2004]; seminal plasma [Vanha-Perttula 1988]; urine [Quintern 1987, Christmanou 1985, Schram 1984]; fibroblast [Christomanou 1986, Christmanou 1985, Weitz 1983, He 1999, Koelzer 2004b, Clarke 2006a]; culture medium [Pentchev 1977]; HL-60 cell [Okazaki 1994, Mansat 1997, Samet 1999, Clarke 2006b]; bile [Duan 1997, Duan 2006a]; U-937 cell [Mansat 1997, Perrotta 2010]; expression of the enzyme in different human tissues [Chatterjee 1999]; heart [Tomiuk 2000]; kidney (predominant tissue) [Tomiuk 2000]; lung [Tomiuk 2000]; muscle [Tomiuk 2000]; spleen [Tomiuk 2000, Clarke 2006b, Collenburg 2017]; testis [Tomiuk 2000]; thymus [Tomiuk 2000]; duodenum (high mRNA levels) [Duan 2003]; ileum (low mRNA levels) [Duan 2003]; jejunum (high mRNA levels) [Duan 2003]; liver (high mRNA levels) [Duan 2003]; MCF-7 cell (endogenous nSMase2 mRNA is upregulated 5fold when MCF-7 cells become growth-arrested at confluence, and total neutral SMase is increased 119% with respect to subconfluent cells) [Marchesini 2004]; intestine [Wu 2005, Wu 2006, Cheng 2007a, Duan 2006b, Andersson 2008, Zhang 2009b]; HT-29 cell [Wu 2006]; leukocyte [Wu 2006]; colonic adenocarcinoma cell (the enzyme is down regulated in human long-standing ulcerative colitis and colonic adenocarcinoma) [Duan 2006a]; colonic cancer cell (mutation of the enzyme found in) [Duan 2006a]; intestine (the enzyme is down regulated in human long-standing ulcerative colitis and colonic adenocarcinoma) [Duan 2006a]; feces [Di Marzio 2005]; intestinal mucosa [Di Marzio 2005]; Caco-2 cell [Liu 2006, Cheng 2007b, Zhang 2009b, Cheng 2009]; Caco-2 cell (no mutation identified) [Wu 2004]; HT-29 cell (deletion of exon 4 in alk-SMase cDNA) [Wu 2004]; blood (umbilical cord blood. Zn2+-dependent sphingomyelinase acid activity is much higher than Zn2+ independent isoform activity in both fetal and mother's blood) [Knapp 2005]; HeLa cell [Kashkar 2005, De Palma 2006, Miller 2012]; MCF-7 cell [Krut 2006, Clarke 2006b]; epidermis (patients with atopic dermatitis show reduced activities of acid and neutral sphingomyelinase. The reduced acid sphingomyelinase activity may be partially responsible for the reduced content of stratum corneum ceramides. Reduced neutral sphingomyelinase activity may lead to changes in signal transduction, thereby regulating differentiation. The resulting reduction in involucrin could cause the reduced number of covalently bound ceramides in atopic dermatitis) [Jensen 2004]
Source tissue in Homo sapiens: HOG cell (human oligodendroglioma cell) [Testai 2004a]; HOG cell (human oligodendroglioma cell line) [Testai 2004b]; HUVEC cell [Zhou 2004, Clarke 2007]; endothelial cell [De Palma 2006]; endothelium [De Palma 2006]; umbilical vein endothelial cell (i.e. HUVEC) [De Palma 2006]; brain (nSMase1, specific for) [Clarke 2006a]; brain (grey matter, high nSMase2 activity) [Clarke 2006b]; LNCaP cell [Clarke 2006b]; Hep-G2 cell (expression analysis of alkaline sphingomyelinase forms, overview) [Cheng 2007a]; hepatoma cell [Cheng 2007a]; liver (wild-type and mutant alkaline sphingomyelinase forms) [Cheng 2007a]; I 9.2 cell (a Jurkat cell line derivative lacking caspase 8) [Ion 2006]; JURKAT cell (different variants) [Ion 2006]; T-lymphocyte [Ion 2006, Perrotta 2010]; vascular endothelial cell (high content of S-SMase, secretion) [Doehner 2007]; colon (high activity) [Duan 2007b]; colonic cancer cell [Duan 2007b, Cheng 2007b]; gastrointestinal tract [Duan 2007b]; gut [Duan 2007b]; jejunum (low activity) [Duan 2007b]; Alk-SMase developmental enzyme activity, overview, Alk-SMase activity decreases with age [Duan 2007b]; epithelial cell (airway) [Castillo 2007a, Castillo 2007b, Walton 2006]; HAE cell [Castillo 2007a, Castillo 2007b]; A-549 cell [Castillo 2007b, Clarke 2008]; HBE-1 cell (bronchial epithelial cell line) [Castillo 2007b]; MCF-7 cell (mammary carcinoma cell line) [Tani 2007, Zeidan 2007]; A-549 cell (epithelial cell) [Clarke 2007]; epithelium [Clarke 2007]; placenta (acidic SMase) [Coll 2007]; H4 neuroglioma cell [Kornhuber 2008]; neuroglioma cell [Kornhuber 2008, Rhein 2012]; heart (neutral sphingomyelinase) [Adamy 2007]; meconium (first faeces of an infant) [Duan 2006b]; leukemia cell [Kim 2008]; blood [Smith 2008a, Collenburg 2017]; blood plasma (a secreted, zinc-activated form of ASM is found in the plasma which plays an important role in the development of atherosclerosis) [Smith 2008a]; HEK-293T cell [Corcoran 2008]; lung epithelial cell [Clarke 2008]; intestine-407 cell [Zhang 2009b]; Hep-G2 cell [Cheng 2009]; astrocyte (cortical astrocyte, acid SMase) [Perrotta 2010]; brain (brain-specific N-SMase2) [Perrotta 2010]; microglia (acid SMase) [Perrotta 2010]; bladder carcinoma cell [Kumagai 2012]; ECV-304 cell [Kumagai 2012]; macrophage [Traini 2014]; monocyte [Traini 2014]; THP-1 cell [Traini 2014]; HEK-293 cell [Miller 2012, Xiong 2016]; embryonic stem cell [He 2014]; brain (splicing form ASM-4) [Rhein 2012]; ubiquitous tissue distribution of enzyme, distribution of splicing forms, overview [Rhein 2012]
Source tissue in Homo sapiens: peripheral blood mononuclear cell [Rhein 2012]; cerebrospinal fluid (cerebrospinal fluid contains a detectable level of secretory enzyme, which is unrelated to serum enzyme activity, no influence of sex or age on enzyme activity in cerebrospinal fluid) [Muehle 2013]; helper T-lymphocyte [Bai 2015]; HCT-116 cell [Klutzny 2017]; lymph node [Collenburg 2017]
Post-translational modification in Homo sapiens: glycoprotein [Lansmann 2003, Smith 2008a, Xiong 2016]; identification of disulfide bond pattern [Lansmann 2003]; no glycoprotein [Tomiuk 2000]; glycoprotein (at least five of six potential glycosylation sites are utilized) [Qiu 2003]; five potential glycosylation sites [Duan 2003]; glycoprotein (molecular mass reduction of approx. 8-9 kDA upon deglycosylation) [Lansmann 2000]; glycoprotein (the five potential N-glycosylation sites are all glycosylated, activity of the enzyme is severely affected by defective N-glycosylation) [Wu 2005]; phosphoprotein (mannose phosphorylation is important in the trafficking of this enzyme) [Takahashi 2005]; steady-state levels of ubiquitination are minimal for the wild-type ASM [Lee 2007]; lipoprotein (neutral sphingomyelinase 2 is palmitoylated on multiple cysteine residues, palmitoylation of nSMase2 via thioester linkage, mutational analysis, overview) [Tani 2007]; phosphoprotein (acid sphingomyelinase is activated by protein kinase Cdelta phosphorylation at Ser508, which is mediated by phorbol 12-myristate 13-acetate, overview) [Zeidan 2007]; glycoprotein (synthesis of a 78 kDA preproform of the enzyme which is glycosylated and proteolytically cleaved to a 72 kDa pre-form and subsequently to a 70 kDA mature enzyme) [Arenz 2010]; proteolytic modification (synthesis of a 78 kDA preproform of the enzyme which is glycosylated and proteolytically cleaved to a 72 kDa pre-form and subsequently to a 70 kDA mature enzyme) [Arenz 2010]; proteolytic modification (aSMase is processed from a 75-kDa, Zn2+-activated proenzyme to a mature 65 kDa, Zn2+-independent L-SMase, C-terminal proteolytic processing) [Jenkins 2011]; glycoprotein (the mature form and its precursors have six potential N-glycosylation sites, and at least five of them are important for proper folding, protection against proteolysis, and enzymatic activity of A-SMase. A-SMase has a mannose 6-phosphate residue that is required for lysosomal targetting of the enzyme via the mannose 6-phosphate receptor) [Perrotta 2010]; proteolytic modification (the 75-kDa pre-proform of A-SMase, which is a pre-polypeptide with little if any enzymatic activity in the endoplasmic reticulum, is cleaved to an intermediate pro-form of 72 kDa, and further to the mature enzyme of 70 kDa in the lysosomes) [Perrotta 2010]; glycoprotein (the enzyme has seven sites for glycosylation) [Lim 2016]
Variants in Homo sapiens: E49A (no activity) [Tepper 2001]; H272A (no activity) [Tepper 2001]; N180A (no activity) [Tepper 2001]; E49Q (complete loss of hnSMase activity) [Tomiuk 2000]; H272N (complete loss of hnSMase activity) [Tomiuk 2000]; N180H (complete loss of hnSMase activity) [Tomiuk 2000]; C629S (5fold increase in activity, modification or deletion of the thiol group on the C-terminal cysteine leads to activation of rhASM) [Qiu 2003]; C78N (reduced alk-SMase activity) [Wu 2005]; M74K (reduced alk-SMase activity) [Wu 2005]; S76F (alk-SMase activity is abolished) [Wu 2005]; D199A (mutation of the metal binding site of alk-SMase abolishes the enzyme activity) [Wu 2006]; C120S (mutant enzyme is almost completely devoid of activity in the detergent-containing micellar assay system as well as in the liposomal assay system in the presence of saposin C) [Koelzer 2004a]; C131S (mutant enzyme is almost completely devoid of activity in the detergent-containing micellar assay system as well as in the liposomal assay system in the presence of saposin C) [Koelzer 2004a]; K118E (mutant enzyme is almost completely devoid of activity in the detergent-containing micellar assay system as well as in the liposomal assay system in the presence of saposin C) [Koelzer 2004a]; O153A (mutant enzyme still exhibits enzyme activity of approximately 52% of normal in a detergent-containing micellar assay, but only 13% of normal activity in a detergent-free liposomal assay system. Addition of saposin C to the liposomal ass mixture increases activity of the mutant enzyme to 46% of normal. Saposin C does not result in complete restoration of the variant activity) [Koelzer 2004a]; H353A (inactive mutant enzyme) [Wu 2004]; K104A (mutation does not result in any altered activity) [Takahashi 2005]; K105A (intracellular activity is not reduced but zinc-responsive secreted activity is reduced) [Takahashi 2005]; K118A (intracellular activity is not reduced but zinc-responsive secreted activity is reduced) [Takahashi 2005]; K124A (intracellular activity is not reduced but zinc-responsive secreted activity is reduced) [Takahashi 2005]; K183A (intracellular activity is not reduced but zinc-responsive secreted activity is reduced) [Takahashi 2005]; K187A (intracellular activity is reduced but zinc-responsive secreted activity is unchanged) [Takahashi 2005]; K249A (intracellular activity and zinc-responsive secreted activity are both reduced) [Takahashi 2005]; K305A (intracellular activity and zinc-responsive secreted activity are both reduced) [Takahashi 2005]

References:
[Spence 1989] Spence, M.W.; Byers, D.M.; Palmer, F.B.St.C.; Cook, H.W. A new Zn2+-stimulated sphingomyelinase in fetal bovine serum (1989), J. Biol. Chem., 264, 5358-5363.
[Zou 1989] Zou, L.; Kojima, N.; Kito, M.; Yagi, K. Purification to homogeneity of human placental acid sphingomyelinase (1989), Biotechnol. Appl. Biochem., 11, 217-225.
[Vanha-Perttula 1988] Vanha-Perttula, T. Sphingomyelinases in human, bovine and porcine seminal plasma (1988), FEBS Lett., 233, 263-267.
[Quintern 1987] Quintern, L.E.; Weitz, G.; Nehrkorn, H.; Tager, J.M.; Schram, A.W.; Sandhoff, K. Acid sphingomyelinase from human urine: purification and characterization (1987), Biochim. Biophys. Acta, 922, 323-336.
[Rousson 1987] Rousson, R.; Bonnet, J.; Louisot, P.; Vanier, M.T. Presence of immunoreactive material in Niemann-Pick type A placenta using anti-sphingomyelinase rabbit gammaglobulins (1987), Biochim. Biophys. Acta, 924, 502-508.
[Christomanou 1986] Christomanou, H.; Aignesberger, A.; Linke, R.P. Immunochemical characterization of two activator proteins stimulating enzymic sphingomyelin degradation in vitro. Absence of one of them in a human Gaucher disease variant (1986), Biol. Chem. Hoppe-Seyler, 367, 879-890.
[Christmanou 1985] Christmanou, H.; Kleinschmidt, T. Isolation of two forms of an activator protein for the enzymic sphingomyelin degradation from human Gaucher spleen (1985), Biol. Chem. Hoppe-Seyler, 366, 245-256.
[Schram 1984] Schram, A.W.; Weitz, G.; Driessen, M.; Brouwer-Kelder, E.M.; Sandhoff, K.; Barranger, J.A.; Tager, J.M. Immunological properties of urinary sphingomyelinase (1984), Biochem. Soc. Trans., 12, 1027-1028.
[Weitz 1983] Weitz, G.; Lindl, T.; Hinrichs, U.; Sandhoff, K. Release of sphingomyelin phosphodiesterase (acid sphingomyelinase) by ammonium chloride from CL 1D mouse L-cells and human fibroblasts. Partial purification and characterization of the exported enzymes (1983), Hoppe-Seyler's Z. Physiol. Chem., 364, 863-871.
[Sakuragawa 1982] Sakuragawa, N. Acid sphingomyelinase of human placenta: purification, properties, and 125iodine labeling (1982), J. Biochem., 92, 637-646.
[Jones 1981] Jones, C.S.; Shankaran, P.; Callahan, J.W. Purification of sphingomyelinase to apparent homogeneity by using hydrophobic chromatography (1981), Biochem. J., 195, 373-382.
[Yamanaka 1981] Yamanaka, T.; Hanada, E.; Suzuki, K. Acid sphingomyelinase of human brain. Improved purification procedures and characterization (1981), J. Biol. Chem., 256, 3884-3889.
[Callahan 1981] Callahan, J.W.; Gerrie, J.; Jones, C.S.; Shankaran, P. Studies on the hydrophobic properties of sphingomyelinase (1981), Biochem. J., 193, 275-283.
[Callahan 1978] Callahan, J.W.; Shankaran, P.; Khalil, M.; Gerrie, J. Sphingomyelinases in human tissues. IV. Purification of sphingomyelinase from human placenta and effect of Triton X-100 (1978), Can. J. Biochem., 56, 885-891.
[Pentchev 1977] Pentchev, P.G.; Brady, R.O.; Gal, A.E.; Hibbert, S.R. The isolation and characterization of sphingomyelinase from human placental tissue (1977), Biochim. Biophys. Acta, 488, 312-321.
[Yamaguchi 1977] Yamaguchi, S.; Suzuki, K. Purification and characterization of sphingomyelinase from human brain (1977), J. Biol. Chem., 252, 3805-3813.
[Okazaki 1994] Okazaki, T.; Bielawska, A.; Domae, N.; Bell, R.M.; Hannun, Y.A. Characteristics and partial purification of a novel cytosolic, magnesium-independent, neutral sphingomyelinase activated in the early signal transduction of 1alpha,25-dihydroxyvitamin D3-induced HL-60 cell differentiation (1994), J. Biol. Chem., 269, 4070-4077.
[Lansmann 1996] Lansmann, S.; Ferlinz, K.; Hurwitz, R.; Bartelsen, O.; Glombitza, G.; Sandhoff, K. Purification of acid sphingomyelinase from human placenta: Characterization and N-terminal sequence (1996), FEBS Lett., 399, 227-231.
[Duan 1997] Duan, R.D.; Nilsson, A. Purification of a newly identified alkaline sphingomyelinase in human bile and effects of bile salts and phosphatidylcholine on enzyme activity (1997), Hepatology, 26, 823-830.
[Mansat 1997] Mansat, V.; Bettaieb, A.; Levade, T.; Laurent, G.; Jaffrezou, J.P. Serine protease inhibitors block neutral sphingomyelinase activation, ceramide generation, and apoptosis triggered by daunorubicin (1997), FASEB J., 11, 695-702.
[Chatterjee 1999] Chatterjee, S.; Han, H.; Rollins, S.; Cleveland, T. Molecular cloning, characterization, and expression of a novel human neutral sphingomyelinase (1999), J. Biol. Chem., 274, 37407-37412.
[He 1999] He, X.; Miranda, S.R.P.; Xiong, X.; Dagan, A.; Gatt, S.; Schuchman, E.H. Characterization of human acid sphingomyelinase purified from the media of overexpressing chinese hamster ovary cells (1999), Biochim. Biophys. Acta, 1432, 251-264.
[Samet 1999] Samet, D.; Barenholz, Y. Characterization of acidic and neutral sphingomyelinase activities in crude extracts of HL-60 cells (1999), Chem. Phys. Lipids, 102, 65-77.
[Tepper 2001] Tepper, A.D.; Ruurs, P.; Borst, J.; van Blitterswijk, W.J. Effect of overexpression of a neutral sphingomyelinase on CD95-induced ceramide production and apoptosis (2001), Biochem. Biophys. Res. Commun., 280, 634-639.
[Lansmann 2003] Lansmann, S.; Schuette, C.G.; Bartelsen, O.; Hoernschemeyer, J.; Linke, T.; Weisgerber, J.; Sandhoff, K. Human acid sphingomyelinase: Assignment of the disulfide bond pattern (2003), Eur. J. Biochem., 270, 1076-1088.
[Miura 2004] Miura, Y.; Gotoh, E.; Nara, F.; Nishijima, M.; Hanada, K. Hydrolysis of sphingosylphosphocholine by neutral sphingomyelinases (2004), FEBS Lett., 557, 288-292.
[Tomiuk 2000] Tomiuk, S.; Zumbansen, M.; Stoffel, W. Characterization and subcellular localization of murine and human magnesium-dependent neutral sphingomyelinase (2000), J. Biol. Chem., 275, 5710-5717.
[Qiu 2003] Qiu, H.; Edmunds, T.; Baker-Malcolm, J.; Karey, K.P.; Estes, S.; Schwarz, C.; Hughes, H.; Van Patten, S.M. Activation of human acid sphingomyelinase through modification or deletion of C-terminal cysteine (2003), J. Biol. Chem., 278, 32744-32752.
[Duan 2003] Duan, R.D.; Bergman, T.; Xu, N.; Wu, J.; Cheng, Y.; Duan, J.; Nelander, S.; Palmberg, C.; Nilsson, A. Identification of human intestinal alkaline sphingomyelinase as a novel ecto-enzyme related to the nucleotide phosphodiesterase family (2003), J. Biol. Chem., 278, 38528-38536.
[Marchesini 2004] Marchesini, N.; Osta, W.; Bielawski, J.; Luberto, C.; Obeid, L.M.; Hannun, Y.A. Role for mammalian neutral sphingomyelinase 2 in confluence-induced growth arrest of MCF7 cells (2004), J. Biol. Chem., 279, 25101-25111.
[Lansmann 2000] Lansmann, S.; Bartelsen, O.; Sandhoff, K. Purification and characterization of recombinant human acid sphingomyelinase expressed in insect Sf21 cells (2000), Methods Enzymol., 311, 149-156.
[Hofmann 2000] Hofmann, K.; Tomiuk, S.; Wolff, G.; Stoffel, W. Cloning and characterization of the mammalian brain-specific, Mg2+-dependent neutral sphingomyelinase (2000), Proc. Natl. Acad. Sci. USA, 97, 5895-5900.
[Wu 2005] Wu, J.; Hansen, G.H.; Nilsson, A.; Duan, R.D. Functional studies of human intestinal alkaline sphingomyelinase by deglycosylation and mutagenesis (2005), Biochem. J., 386, 153-160.
[Wu 2006] Wu, J.; Nilsson, A.; Jonsson, B.A.; Stenstad, H.; Agace, W.; Cheng, Y.; Duan, R.D. Intestinal alkaline sphingomyelinase hydrolyses and inactivates platelet-activating factor by a phospholipase C activity (2006), Biochem. J., 394, 299-308.
[Duan 2006a] Duan, R.D. Alkaline sphingomyelinase: An old enzyme with novel implications (2006), Biochim. Biophys. Acta, 1761, 281-291.
[Koelzer 2004a] Koelzer, M.; Ferlinz, K.; Bartelsen, O.; Hoops, S.L.; Lang, F.; Sandhoff, K. Functional characterization of the postulated intramolecular sphingolipid activator protein domain of human acid sphingomyelinase (2004), Biol. Chem., 385, 1193-1195.
[Di Marzio 2005] Di Marzio, L.; Di Leo, A.; Cinque, B.; Fanini, D.; Agnifili, A.; Berloco, P.; Linsalata, M.; Lorusso, D.; Barone, M.; De Simone, C.; Cifone, M.G. Detection of alkaline sphingomyelinase activity in human stool: Proposed role as a new diagnostic and prognostic marker of colorectal cancer (2005), Cancer Epidemiol. Biomarkers Prev., 14, 856-862.
[Liu 2006] Liu, F.; Cheng, Y.; Wu, J.; Tauschel, H.D.; Duan, R.D. Ursodeoxycholic acid differentially affects three types of sphingomyelinase in human colon cancer Caco 2 cells (2006), Cancer Lett., 235, 141-146.
[Wu 2004] Wu, J.; Cheng, Y.; Nilsson, A.; Duan, R.D. Identification of one exon deletion of intestinal alkaline sphingomyelinase in colon cancer HT-29 cells and a differentiation-related expression of the wild-type enzyme in Caco-2 cells (2004), Carcinogenesis, 25, 1327-1333.
[Koelzer 2004b] Koelzer, M.; Werth, N.; Sandhoff, K. Interactions of acid sphingomyelinase and lipid bilayers in the presence of the tricyclic antidepressant desipramine (2004), FEBS Lett., 559, 96-98.
[Knapp 2005] Knapp, P.; Dobrzyn, A.; Gorski, J. Ceramides, sphinganine, sphingosine and acid sphingomyelinases in the human umbilical cord blood (2005), Horm. Metab. Res., 37, 433-437.
[Kashkar 2005] Kashkar, H.; Wiegmann, K.; Yazdanpanah, B.; Haubert, D.; Kroenke, M. Acid sphingomyelinase is indispensable for UV light-induced Bax conformational change at the mitochondrial membrane (2005), J. Biol. Chem., 280, 20804-20813.
[Krut 2006] Krut, O.; Wiegmann, K.; Kashkar, H.; Yazdanpanah, B.; Kronke, M. Novel tumor necrosis factor-responsive mammalian neutral sphingomyelinase-3 is a C-tail-anchored protein (2006), J. Biol. Chem., 281, 13784-13793.
[Mari 2004] Mari, M.; Colell, A.; Morales, A.; Paneda, C.; Varela-Nieto, I.; Garcia-Ruiz, C.; Fernandez-Checa, J.C. Acidic sphingomyelinase downregulates the liver-specific methionine adenosyltransferase 1A, contributing to tumor necrosis factor-induced lethal hepatitis (2004), J. Clin. Invest., 113, 895-904.
[Jensen 2004] Jensen, J.M.; Folster-Holst, R.; Baranowsky, A.; Schunck, M.; Winoto-Morbach, S.; Neumann, C.; Schutze, S.; Proksch, E. Impaired sphingomyelinase activity and epidermal differentiation in atopic dermatitis (2004), J. Invest. Dermatol., 122, 1423-1431.
[Testai 2004a] Testai, F.D.; Landek, M.A.; Goswami, R.; Ahmed, M.; Dawson, G. Acid sphingomyelinase and inhibition by phosphate ion: role of inhibition by phosphatidyl-myo-inositol 3,4,5-triphosphate in oligodendrocyte cell signaling (2004), J. Neurochem., 89, 636-644.
[Testai 2004b] Testai, F.D.; Landek, M.A.; Dawson, G. Regulation of sphingomyelinases in cells of the oligodendrocyte lineage (2004), J. Neurosci. Res., 75, 66-74.
[Zhou 2004] Zhou, Q.; Band, M.R.; Hernandez, A.; Liu, Z.L.; Kummerow, F.A. 27-Hydroxycholesterol inhibits neutral sphingomyelinase in cultured human endothelial cells (2004), Life Sci., 75, 1567-1577.
[Takahashi 2005] Takahashi, I.; Takahashi, T.; Mikami, T.; Komatsu, M.; Ohura, T.; Schuchman, E.H.; Takada, G. Acid sphingomyelinase: Relation of 93Lysine residue on the ratio of intracellular to secreted enzyme activity (2005), Tohoku J. Exp. Med., 206, 333-340.
[De Palma 2006] De Palma, C.; Meacci, E.; Perrotta, C.; Bruni, P.; Clementi, E. Endothelial nitric oxide synthase activation by tumor necrosis factor alpha through neutral sphingomyelinase 2, sphingosine kinase 1, and sphingosine 1 phosphate receptors (2006), Arterioscler. Thromb. Vasc. Biol., 26, 99-105.
[Clarke 2006a] Clarke, C.J.; Snook, C.F.; Tani, M.; Matmati, N.; Marchesini, N.; Hannun, Y.A. The extended family of neutral sphingomyelinases (2006), Biochemistry, 45, 11247-11256.
[Lee 2007] Lee, C.Y.; Tamura, T.; Rabah, N.; Lee, D.Y.; Ruel, I.; Hafiane, A.; Iatan, I.; Nyholt, D.; Laporte, F.; Lazure, C.; Wada, I.; Krimbou, L.; Genest, J. Carboxyl-terminal disulfide bond of acid sphingomyelinase is critical for its secretion and enzymatic function (2007), Biochemistry, 46, 14969-14978.
[Clarke 2006b] Clarke, C.J.; Hannun, Y.A. Neutral sphingomyelinases and nSMase2: bridging the gaps (2006), Biochim. Biophys. Acta, 1758, 1893-1901.
[Cheng 2007a] Cheng, Y.; Wu, J.; Hertervig, E.; Lindgren, S.; Duan, D.; Nilsson, A.; Duan, R.D. Identification of aberrant forms of alkaline sphingomyelinase (NPP7) associated with human liver tumorigenesis (2007), Br. J. Cancer, 97, 1441-1448.
[Ion 2006] Ion, G.; Fajka-Boja, R.; Kovacs, F.; Szebeni, G.; Gombos, I.; Czibula, A.; Matko, J.; Monostori, E. Acid sphingomyelinase mediated release of ceramide is essential to trigger the mitochondrial pathway of apoptosis by galectin-1 (2006), Cell. Signal., 18, 1887-1896.
[Doehner 2007] Doehner, W.; Bunck, A.C.; Rauchhaus, M.; von Haehling, S.; Brunkhorst, F.M.; Cicoira, M.; Tschope, C.; Ponikowski, P.; Claus, R.A.; Anker, S.D. Secretory sphingomyelinase is upregulated in chronic heart failure: a second messenger system of immune activation relates to body composition, muscular functional capacity, and peripheral blood flow (2007), Eur. Heart J., 28, 821-828.
[Duan 2007b] Duan, R. Sphingomyelinase and ceramidase in the intestinal tract (2007), Eur. J. Lipid Sci. Technol., 109, 987-993.
[Castillo 2007a] Castillo, S.S.; Levy, M.; Thaikoottathil, J.V.; Goldkorn, T. Reactive nitrogen and oxygen species activate different sphingomyelinases to induce apoptosis in airway epithelial cells (2007), Exp. Cell Res., 313, 2680-2686.
[Castillo 2007b] Castillo, S.S.; Levy, M.; Wang, C.; Thaikoottathil, J.V.; Khan, E.; Goldkorn, T. Nitric oxide-enhanced caspase-3 and acidic sphingomyelinase interaction: a novel mechanism by which airway epithelial cells escape ceramide-induced apoptosis (2007), Exp. Cell Res., 313, 816-823.
[Tani 2007] Tani, M.; Hannun, Y.A. Neutral sphingomyelinase 2 is palmitoylated on multiple cysteine residues. Role of palmitoylation in subcellular localization (2007), J. Biol. Chem., 282, 10047-10056.
[Zeidan 2007] Zeidan, Y.H.; Hannun, Y.A. Activation of acid sphingomyelinase by protein kinase Cdelta-mediated phosphorylation (2007), J. Biol. Chem., 282, 11549-11561.
[Clarke 2007] Clarke, C.J.; Truong, T.G.; Hannun, Y.A. Role for neutral sphingomyelinase-2 in tumor necrosis factor alpha-stimulated expression of vascular cell adhesion molecule-1 (VCAM) and intercellular adhesion molecule-1 (ICAM) in lung epithelial cells: p38 MAPK is an upstream regulator of nSMase2 (2007), J. Biol. Chem., 282, 1384-1396.
[Walton 2006] Walton, K.A.; Gugiu, B.G.; Thomas, M.; Basseri, R.J.; Eliav, D.R.; Salomon, R.G.; Berliner, J.A. A role for neutral sphingomyelinase activation in the inhibition of LPS action by phospholipid oxidation products (2006), J. Lipid Res., 47, 1967-1974.
[Coll 2007] Coll, O.; Morales, A.; Fernandez-Checa, J.C.; Garcia-Ruiz, C. Neutral sphingomyelinase-induced ceramide triggers germinal vesicle breakdown and oxidant-dependent apoptosis in Xenopus laevis oocytes (2007), J. Lipid Res., 48, 1924-1935.
[Kornhuber 2008] Kornhuber, J.; Tripal, P.; Reichel, M.; Terfloth, L.; Bleich, S.; Wiltfang, J.; Gulbins, E. Identification of new functional inhibitors of acid sphingomyelinase using a structure-property-activity relation model (2008), J. Med. Chem., 51, 219-237.
[Adamy 2007] Adamy, C.; Mulder, P.; Khouzami, L.; Andrieu-abadie, N.; Defer, N.; Candiani, G.; Pavoine, C.; Caramelle, P.; Souktani, R.; Le Corvoisier, P.; Perier, M.; Kirsch, M.; Damy, T.; Berdeaux, A.; Levade, T.; Thuillez, C.; Hittinger, L.; Pecker, F. Neutral sphingomyelinase inhibition participates to the benefits of N-acetylcysteine treatment in post-myocardial infarction failing heart rats (2007), J. Mol. Cell. Cardiol., 43, 344-353.
[Duan 2006b] Duan, R.; Cheng, Y.; Joensson, B.A.; Ohlsson, L.; Herbst, A.; Hellstroem-Westas, L.; Nilsson, A. Human meconium contains significant amounts of alkaline sphingomyelinase, neutral ceramidase, and sphingolipid metabolites (2006), Pediatr. Res., 61, 61-66.
[Cheng 2007b] Cheng, Y.; Kozubek, A.; Ohlsson, L.; Sternby, B.; Duan, R.D. Curcumin decreases acid sphingomyelinase activity in colon cancer Caco-2 cells (2007), Planta Med., 73, 725-730.
[Kim 2008] Kim, W.J.; Okimoto, R.A.; Purton, L.E.; Goodwin, M.; Haserlat, S.M.; Dayyani, F.; Sweetser, D.A.; McClatchey, A.I.; Bernard, O.A.; Look, A.T.; Bell, D.W.; Scadden, D.T.; Haber, D.A. Mutations in the neutral sphingomyelinase gene SMPD3 implicate the ceramide pathway in human leukemias (2008), Blood, 111, 4716-4722.
[Andersson 2008] Andersson, D.; Kotarsky, K.; Wu, J.; Agace, W.; Duan, R.D. Expression of alkaline sphingomyelinase in yeast cells and anti-inflammatory effects of the expressed enzyme in a rat colitis model (2008), Digest. Dis. Sci., 54, 1440-1448.
[Smith 2008a] Smith, E.L.; Schuchman, E.H. The unexpected role of acid sphingomyelinase in cell death and the pathophysiology of common diseases (2008), FASEB J., 22, 3419-3431.
[Corcoran 2008] Corcoran, C.A.; He, Q.; Ponnusamy, S.; Ogretmen, B.; Huang, Y.; Sheikh, M.S. Neutral sphingomyelinase-3 is a DNA damage and nongenotoxic stress-regulated gene that is deregulated in human malignancies (2008), Mol. Cancer Res., 6, 795-807.
[Clarke 2008] Clarke, C.J.; Guthrie, J.M.; Hannun, Y.A. Regulation of neutral sphingomyelinase-2 (nSMase2) by tumor necrosis factor-alpha involves protein kinase C-delta in lung epithelial cells (2008), Mol. Pharmacol., 74, 1022-1032.
[Zhang 2009b] Zhang, Y.; Duan, R.D. Boswellic acid inhibits expression of acid sphingomyelinase in intestinal cells (2009), Lipids Health Dis., 8, 51.
[Cheng 2009] Cheng, Y.; Liu, F.; Wu, J.; Zhang, Y.; Nilsson, A.; Duan, R.D. Ezetimibe inhibits expression of acid sphingomyelinase in liver and intestine (2009), Lipids, 44, 897-906.
[Arenz 2010] Arenz, C. Small molecule inhibitors of acid sphingomyelinase (2010), Cell. Physiol. Biochem., 26, 1-8.
[Jenkins 2011] Jenkins, R.W.; Idkowiak-Baldys, J.; Simbari, F.; Canals, D.; Roddy, P.; Riner, C.D.; Clarke, C.J.; Hannun, Y.A. A novel mechanism of lysosomal acid sphingomyelinase maturation: requirement for carboxyl-terminal proteolytic processing (2011), J. Biol. Chem., 286, 3777-3788.
[Perrotta 2010] Perrotta, C.; Clementi, E. Biological roles of Acid and neutral sphingomyelinases and their regulation by nitric oxide (2010), Physiology, 25, 64-71.
[Kumagai 2012] Kumagai, T.; Ishino, T.; Nakagawa, Y. Acidic sphingomyelinase induced by electrophiles promotes proinflammatory cytokine production in human bladder carcinoma ECV-304 cells (2012), Arch. Biochem. Biophys., 519, 8-16.
[Traini 2014] Traini, M.; Quinn, C.M.; Sandoval, C.; Johansson, E.; Schroder, K.; Kockx, M.; Meikle, P.J.; Jessup, W.; Kritharides, L. Sphingomyelin phosphodiesterase-like 3A (SMPDL3A) is a novel nucleotide phosphodiesterase regulated by cholesterol in human macrophages (2014), J. Biol. Chem., 289, 32895-32913.
[Miller 2012] Miller, M.E.; Adhikary, S.; Kolokoltsov, A.A.; Davey, R.A. Ebolavirus requires acid sphingomyelinase activity and plasma membrane sphingomyelin for infection (2012), J. Virol., 86, 7473-7483.
[He 2014] He, Q.; Wang, G.; Wakade, S.; Dasgupta, S.; Dinkins, M.; Kong, J.N.; Spassieva, S.D.; Bieberich, E. Primary cilia in stem cells and neural progenitors are regulated by neutral sphingomyelinase 2 and ceramide (2014), Mol. Biol. Cell, 25, 1715-1729.
[Rhein 2012] Rhein, C.; Tripal, P.; Seebahn, A.; Konrad, A.; Kramer, M.; Nagel, C.; Kemper, J.; Bode, J.; Muehle, C.; Gulbins, E.; Reichel, M.; Becker, C.M.; Kornhuber, J. Functional implications of novel human acid sphingomyelinase splice variants (2012), PLoS ONE, 7, e35467.
[Muehle 2013] Muehle, C.; Huttner, H.B.; Walter, S.; Reichel, M.; Canneva, F.; Lewczuk, P.; Gulbins, E.; Kornhuber, J. Characterization of acid sphingomyelinase activity in human cerebrospinal fluid (2013), PLoS ONE, 8, e62912.
[Bai 2015] Bai, A.; Kokkotou, E.; Zheng, Y.; Robson, S.C. Role of acid sphingomyelinase bioactivity in human CD4+ T-cell activation and immune responses (2015), Cell Death Dis., 6, e1828 .
[Klutzny 2017] Klutzny, S.; Lesche, R.; Keck, M.; Kaulfuss, S.; Schlicker, A.; Christian, S.; Sperl, C.; Neuhaus, R.; Mowat, J.; Steckel, M.; Riefke, B.; Prechtl, S.; Parczyk, K.; Steigemann, P. Functional inhibition of acid sphingomyelinase by fluphenazine triggers hypoxia-specific tumor cell death (2017), Cell Death Dis., 8, e2709 .
[Lim 2016] Lim, S.M.; Yeung, K.; Tresaugues, L.; Ling, T.H.; Nordlund, P. The structure and catalytic mechanism of human sphingomyelin phosphodiesterase like 3a--an acid sphingomyelinase homologue with a novel nucleotide hydrolase activity (2016), FEBS J., 283, 1107-1123 .
[Collenburg 2017] Collenburg, L.; Beyersdorf, N.; Wiese, T.; Arenz, C.; Saied, E.M.; Becker-Flegler, K.A.; Schneider-Schaulies, S.; Avota, E. The activity of the neutral sphingomyelinase is important in T cell recruitment and directional migration (2017), Front. Immunol., 8, 1007 .
[Xiong 2016] Xiong, Z.J.; Huang, J.; Poda, G.; Pomes, R.; Prive, G.G. Structure of human acid sphingomyelinase reveals the role of the saposin domain in activating substrate hydrolysis (2016), J. Mol. Biol., 428, 3026-3042 .